Organism: Arabidopsis thaliana

Receptors in cell-cell communication lists:
1. AT5G67130: listed by PlantPhoneDB; from IntAct

Ligand: PAP7
Protein name: Purple acid phosphatase 7